A biochemical reaction

## Equation
Methyl-Co(III) corrinoid protein + Tetrahydrosarcinapterin <=> Co(I) corrinoid protein + 5-Methyl-H4SPT

## Compounds
* Methyl-Co(III) corrinoid protein (C06020, C20H3CoN4R21)
* Co(I) corrinoid protein (C06021, C19CoN4R21)
* 5-Methyl-H4SPT (C18799, C36H54N7O19P)
* Tetrahydrosarcinapterin (C18802, C35H52N7O19P)

## Substrate-product pairs
* 5-Methyl-H4SPT / Tetrahydrosarcinapterin (RC00113)
* Methyl-Co(III) corrinoid protein / Co(I) corrinoid protein (RC01144)

Name of this reaction: 5-methyltetrahydrosarcinapterin:corrinoid/iron-sulfur protein methyltransferase
KEGG reaction R10385

## Enzymes
* 5-methyltetrahydrosarcinapterin---corrinoid/iron-sulfur protein Co-methyltransferase (EC 2.1.1.245)

## Cross-references
* RHEA: 45199
